Automatic matches of the figure's words to Homo sapiens gene names (unchecked): RPA2, WEE1, ATM, ATR, CDK1

Caption: Proposed combination treatment strategy to tackle p53‐mutant esophageal squamous cell carcinoma (ESCC) tumors with a WEE1 inhibitor. Cotreatment with trifluridine (FTD) and MK1775 inhibited ataxia telangiectasia and Rad3‐related protein (ATR)‐checkpoint kinase 1 (CHK1)‐WEE1, a compensation DNA damage response pathway in p53‐mutant ESCC cells, resulting in cytotoxicity via synthetic lethality.
Paper: Combination therapy with WEE1 inhibition and trifluridine/tipiracil against esophageal squamous cell carcinoma. Trang H. Nguyen Vu, et al. Cancer Sci. 2023 Dec;114(12):22452. PMC10728021, F5
Pathway figure: Proposed combination treatment strategy to tackle p53‐mutant esophageal squamous cell carcinoma (ESCC) tumors with a WEE1 inhibitor
